SEMD, short limb-hand type
KEGG disease H00777
Also called: SEMD, short limb-abnormal calcification type
Category: Congenital malformation

Spondylometaepiphyseal dysplasia, short limb-hand type, or spondylometaepiphyseal dysplasia, short limb-abnormal calcification type is a rare skeletal dysplasia. The key clinical features of this condition include short stature with typical short hands and broad, puffy fingers, a narrow chest, and a characteristic craniofacial appearance. Their long bones are short due to premature epiphyses and irregular metaphyses.

## Genes
* DDR2 (discoidin domain receptor tyrosine kinase 2)

## Parent group
* Spondyloepimetaphyseal dysplasia

## Classification
* Human diseases in ICD-11 classification > 20 Developmental anomalies > Multiple developmental anomalies or syndromes > LD24  Syndromes with skeletal anomalies as a major feature

## Cross-references
* ICD-11: LD24.3
* MeSH: C564794
* OMIM: 271665

## References
* Bargal R et al. Mutations in DDR2 gene cause SMED with short limbs and abnormal calcifications. Am J Hum Genet 84:80-4 (2009) doi:10.1016/j.ajhg.2008.12.004
* Smithson SF et al. Spondylo-meta-epiphyseal dysplasia, short limb-abnormal calcification type. Clin Dysmorphol 18:31-5 (2009) doi:10.1097/MCD.0b013e3283189762
* Tuysuz B et al. The time of onset of abnormal calcification in spondylometaepiphyseal dysplasia, short limb-abnormal calcification type. Pediatr Radiol 39:84-9 (2009) doi:10.1007/s00247-008-1036-1
